Reaction: O2 + D-Xylose <-> H2O2 + D-Xylonolactone (SABIO-RK)

Penicillium amagasakiense: glucose oxidase (EC 1.1.3.4).
  - O2 + D-Xylose => D-Xylonolactone + H2O2; rate law Michaelis-Menten; recombinant; pH 6, 25 °C; Vmax 0.00055 ± 1.667e-05 mol s^-1 g^-1, Km(D-Xylose) 0.384 ± 0.027 M, kcat 72 s^-1, kcat/Km(D-Xylose) 200 M^-1 s^-1